# TBX6 (T-box transcription factor 6)

Organism: Homo sapiens
Source: CollecTRI2
Regulator class: DNA-binding transcription factor
Content: signed links from curated resources and from text mining of abstracts (ExTRI2); counts in brackets are statements of an increase or a decrease

Activated targets (19):
- MESP1 (mesoderm posterior bHLH transcription factor 1): ExTRI2 (2 up, 0 down); PMID 30100166
- HES7 (hes family bHLH transcription factor 7): ExTRI2, NTNU Curated, Pavlidis2021 (3 up, 0 down); PMID 23326414, 29895619
- FGF8 (fibroblast growth factor 8): GEREDB; PMID 20083100
- CCNB2 (cyclin B2): ExTRI2; PMID 31010673
- OSCP1 (organic solute carrier partner 1): ExTRI2; PMID 28664156
- TBX1 (T-box transcription factor 1): ExTRI2; PMID 20692252
- MYF5 (myogenic factor 5): ExTRI2; PMID 32815649, 19561075
- PITX2 (paired like homeodomain 2): ExTRI2; PMID 28664156
- DLL1 (delta like canonical Notch ligand 1): ExTRI2, GEREDB, NTNU Curated (8 up, 0 down); PMID 17584735, 12620991, 15545628, 15986483, 18575602, 32855167
- AURKB (aurora kinase B): ExTRI2; PMID 31010673
- SOX9 (SRY-box transcription factor 9): ExTRI2; PMID 20692252
- MSGN1 (mesogenin 1): ExTRI2; PMID 17668009, 29807258
- CCNA1 (cyclin A1): ExTRI2; PMID 31010673
- NODAL (nodal growth differentiation factor): ExTRI2; PMID 20503372
- OSR1 (odd-skipped related transcription factor 1): ExTRI2; PMID 34256037
- TWIST2 (twist family bHLH transcription factor 2): ExTRI2; PMID 28664156
- NFXL1 (nuclear transcription factor, X-box binding like 1): ExTRI2; PMID 28664156
- MESP2 (mesoderm posterior bHLH transcription factor 2): ExTRI2, GEREDB (7 up, 0 down); PMID 16505380, 20346937, 18849530, 32815649
- MKI67 (marker of proliferation Ki-67): ExTRI2; PMID 31010673

Repressed targets (3):
- WNT3A (Wnt family member 3A): ExTRI2, NTNU Curated (0 up, 2 down); PMID 21331042
- SOX2 (SRY-box transcription factor 2): ExTRI2 (0 up, 4 down); PMID 21331042, 23751038, 30100166
- RB1 (RB transcriptional corepressor 1): ExTRI2; PMID 31010673

Targets with no sign in the literature, given a positive sign by the database's default rules (7):
- MEOX1 (mesenchyme homeobox 1): ExTRI2; PMID 32815649
- MYOD1 (myogenic differentiation 1): ExTRI2; PMID 32815649
- RIPPLY1 (ripply transcriptional repressor 1): ExTRI2; PMID 32815649
- RIPPLY2 (ripply transcriptional repressor 2): ExTRI2; PMID 32815649
- GDF1 (growth differentiation factor 1): ExTRI2; PMID 29650695
- MEOX2 (mesenchyme homeobox 2): ExTRI2; PMID 32815649
- NKX2-5 (NK2 homeobox 5): ExTRI2; PMID 22721678
